DTMP biosynthesis via salvage pathway in Escherichia fergusonii (strain ATCC 35469 / DSM 13698 / CCUG 18766 / IAM 14443 / JCM 21226 / LMG 7866 / NBRC 102419 / NCTC 12128 / CDC 0568-73)

Class: Pyrimidine metabolism

Sub-pathway: dTMP from thymine
Step 1 of 2: Thymidine phosphorylase, gene deoA (EFER_4479), UniProt B7LNS2, EC 2.4.2.4
  thymidine + phosphate = 2-deoxy-alpha-D-ribose 1-phosphate + thymine [RHEA:16037]
  Evidence for the pathway: by sequence model
